# tetrahydrobiopterin:NADP+ oxidoreductase [6-(1'-hydroxy-2'-oxopropyl)-tetrahydropterin-forming]
KEGG reaction R11764

[Equation]
Tetrahydrobiopterin + NADP+ <=> 6-(1'-Hydroxy-2'-oxopropyl)-tetrahydropterin + NADPH + H+

[Compounds]
- NADPH (C00005, C21H30N7O17P3)
- NADP+ (C00006, C21H29N7O17P3)
- H+ (C00080, H)
- Tetrahydrobiopterin (C00272, C9H15N5O3)
- 6-(1'-Hydroxy-2'-oxopropyl)-tetrahydropterin (C21640, C9H13N5O3)

[Substrate-product pairs]
- Tetrahydrobiopterin / 6-(1'-Hydroxy-2'-oxopropyl)-tetrahydropterin (RC00525)

[Pathways]
- Folate biosynthesis (map00790)
- Metabolic pathways (map01100)

[Enzymes]
- aldose reductase (EC 1.1.1.21)

[Orthologs]
- aldehyde reductase (AKR1B, K00011): human AKR1B1, AKR1B15, AKR1B10
